Virol A
KEGG compound C19993
Also called: (8E,10E,12S)-8,10-Heptadecadiene-4,6-diyne-1,12-diol

## Properties
  Formula: C17H24O2
  Exact mass: 260.1776
  Mol weight: 260.37

## Classification
  Phytochemical compounds > Fatty acids related compounds > Fatty acids > Polyynes
  Natural toxins > Phytotoxins > Others > Polyynes

## Cross-references
  PubChem: 135626459
